A pathway in Rattus norvegicus.

How the pathway is wired:
- Vitamin D -> RANK ligand (Tnfsf11)
- Vitamin D -> Osteoprotegerin (Tnfrsf11b)
- RANK ligand (Tnfsf11) -> Soluble RANK ligand
- Osteoprotegerin (Tnfrsf11b) -> Osteoprotegerin (Tnfrsf11b)
- PDGF-BB -> (PDGF Ra (Pdgfra), PDGF Rb (Pdgfrb))
- (PDGF Ra (Pdgfra), PDGF Rb (Pdgfrb)) -> Osteoprotegerin (Tnfrsf11b)
- (PDGF Ra (Pdgfra), PDGF Rb (Pdgfrb)) -| Osteocalcin (Bglap)
- Parathyroid hormone (Pth) -> PTH receptor (Pth1r)
- PTH receptor (Pth1r) -> RANK ligand (Tnfsf11)
- Vitamin D -> Osteocalcin (Bglap)
- Vitamin D -| Bone sialoprotein (Bglap)
- Vitamin D -> FGF-23 (Fgf23)
- Bone sialoprotein (Bglap) -> Bone sialoprotein (Bglap)
- FGF-23 (Fgf23) -> FGF-23 (Fgf23)
- Phosphate -| Collagen 1 (Col1a1)
- PTH receptor (Pth1r) -| Collagen 1 (Col1a1)
- (PDGF Ra (Pdgfra), PDGF Rb (Pdgfrb)) -| Collagen 1 (Col1a1)

Also drawn, without a connecting line: avb3 integrin; NPT3 (Slc34a1)

Members (10): Pth, Tnfrsf11b, Tnfsf11, Bglap, Pth1r, Pdgfra, Fgf23, Col1a1, Slc34a1, Pdgfrb

Compounds: Vitamin D, Sodium, Phosphate, PDGF-BB

Pathway name: Osteoblast signaling
Organism: Rattus norvegicus. WikiPathways WP227.
Classified as: osteoblast; signaling pathway pertinent to development

Osteoblasts are specialized, terminally differentiated uninucleated cells responsible for bone formation. Their activity is tightly regulated by external stimuli, originating from e.g. the parathyroid glands, osteocytes, etc. Along with osteoclasts, which are responsible for bone degradation, osteoblasts are key regulators of the shape and volume of bone tissue.

Diagram labels: Osteoblast; Nucleus
References:
- Shymanskyi I et al. (2018) Vitamin D(3) Modulates Impaired Crosstalk Between RANK and Glucocorticoid Receptor Signaling in Bone Marrow Cells After Chronic Prednisolone Administration. Front Endocrinol (Lausanne). PMID 29930537